An enzyme

Reaction:
- Hydrolysis of terminal non-reducing alpha-D-arabinofuranoside residues in D-arabinans

This enzyme is D-arabinan exo alpha-(1,3)/(1,5)-arabinofuranosidase (non-reducing end).
EC 3.2.1.225
Class: Hydrolases > Glycosylases > Glycosidases, i.e. enzymes that hydrolyse O- and S-glycosyl compounds
Systematic name: alpha-D-arabinofuranoside non-reducing end alpha-D-arabinofuranosidase (configuration-retaining)
Also called: exo-alpha-D-arabinofuranosidase; DgGH172a; DgGH172b; DgGH172c; NocGH172; MycGH172; ExoMA1

Comment:
- The enzyme hydrolyses alpha-D-arabinofuranosides with (1->3)- and (1->5)-linkages in D-arabinan core structure of lipoarabinomannan and arabinogalactan of mycobacterial cell wall. cf. EC 3.2.1.55, non-reducing end alpha-L-arabinofuranosidase; EC 3.2.1.224, D-arabinan exo beta-(1,2)-arabinofuranosidase (non-reducing end); and EC 3.2.1.226, D-arabinan endo alpha-(1,5)-arabinofuranosidase.

Orthologs:
- D-arabinan exo alpha-(1,3)/(1,5)-arabinofuranosidase (non-reducing end) (exoMA1, K27494)

History:
- EC 3.2.1.225 created 2024

References:
- Al-Jourani O et al. Identification of D-arabinan-degrading enzymes in mycobacteria. Nat Commun 14:2233 (2023) PMID:37076525
- Shimokawa M et al. Identification and characterization of endo-alpha-, exo-alpha-, and exo-beta-D-arabinofuranosidases degrading lipoarabinomannan and arabinogalactan of mycobacteria. Nat Commun 14:5803 (2023) PMID:37726269
